Equation: a 16alpha-hydroxysteroid + NADP(+) = a 16-oxosteroid + NADPH + H(+)
Participants:
- a 16alpha-hydroxysteroid [16α-hydroxy steroid]: CHEBI:16799; formula C19H31OR, charge 0; SMILES *C1[C@H](O)CC2C3CCC4CCCCC4(C)C3CCC21C
- NADP(+) [NADP(3−)]: CHEBI:58349; formula C21H25N7O17P3, charge -3; SMILES NC(=O)c1ccc[n+]([C@@H]2O[C@H](COP(=O)([O-])OP(=O)([O-])OC[C@H]3O[C@@H](n4cnc5c(N)ncnc54)[C@H](OP(=O)([O-])[O-])[C@@H]3O)[C@@H](O)[C@H]2O)c1
- a 16-oxosteroid [16-oxo steroid]: CHEBI:47786; formula C19H29OR, charge 0; SMILES *C1C(=O)CC2C3CCC4CCCCC4(C)C3CCC12C
- NADPH [NADPH(4−)]: CHEBI:57783; formula C21H26N7O17P3, charge -4; SMILES NC(=O)C1=CN([C@@H]2O[C@H](COP(=O)([O-])OP(=O)([O-])OC[C@H]3O[C@@H](n4cnc5c(N)ncnc54)[C@H](OP(=O)([O-])[O-])[C@@H]3O)[C@@H](O)[C@H]2O)C=CC1
- H(+) [hydron]: CHEBI:15378; formula H, charge 1; SMILES [H+]
Reaction SMILES (left to right): *C1[C@H](O)CC2C3CCC4CCCCC4(C)C3CCC21C.NC(=O)C1=CC=C[N+]([C@@H]2O[C@H](COP(=O)([O-])OP(=O)([O-])OC[C@H]3O[C@@H](N4C=NC5=C4N=CN=C5N)[C@H](OP(=O)([O-])[O-])[C@@H]3O)[C@@H](O)[C@H]2O)=C1>>*C1C(=O)CC2C3CCC4CCCCC4(C)C3CCC12C.NC(=O)C1=CN([C@@H]2O[C@H](COP(=O)([O-])OP(=O)([O-])OC[C@H]3O[C@@H](N4C=NC5=C4N=CN=C5N)[C@H](OP(=O)([O-])[O-])[C@@H]3O)[C@@H](O)[C@H]2O)C=CC1.[H+]
Status: approved, chemically balanced.

Literature: PMID:4380686

Enzyme classification: EC 1.1.1.147, 16alpha-hydroxysteroid dehydrogenase
Cross-references: MetaCyc 1.1.1.147-RXN; KEGG R03227
Rhea entry RHEA:19857.
